Pathway figure: Proposed pathway for production of the 6-deoxy-5-keto-d-arabino-hexofuranose and aminocyclitol moieties of hygromycin A from glucose
Paper: Biosynthetic Origin of Hygromycin A. El-Sayed E. Habib, et al. Antimicrob Agents Chemother. 2003 Jul;47(7):2065-2071. PMC161839, F2

Caption: Proposed pathway for production of the 6-deoxy-5-keto-d-arabino-hexofuranose and aminocyclitol moieties of hygromycin A from glucose. The bold bonds indicate intact labeling of hygromycin A from d-[1,2-13C2]glucose (low-level intact labeling of C-3 and C-4 of hygromycin was also observed). The “13” indicates labeling of the furanose ring of hygromycin A by [1-13C]mannose.
